butyryl-coenzyme A
Mus musculus, Comparative Toxicogenomics Database, MeSH C024343

Butyryl-coenzyme A binds to protein:
- Kat2b (PMID 28077572)

Effects on cell and tissue processes:
- butyryl-coenzyme A results in decreased positive regulation of histone H3-K14 acetylation, in Liver, Subcellular Fractions (PMID 28077572)
